A KEGG ortholog group

Reactions catalysed
* Fumarate + Coenzyme M + Coenzyme B <=> Succinate + Coenzyme M 7-mercaptoheptanoylthreonine-phosphate heterodisulfide (R10660)

Pathways
* Carbon fixation pathways in prokaryotes (map00720)
* Metabolic pathways (map01100)
* Biosynthesis of secondary metabolites (map01110)
* Microbial metabolism in diverse environments (map01120)
* Carbon metabolism (map01200)

Modules
* Incomplete reductive citrate cycle, acetyl-CoA => oxoglutarate (M00620)

Functional classification
* Enzymes > 1. Oxidoreductases > 1.3  Acting on the CH-CH group of donors > 1.3.4  With a disulfide as acceptor > 1.3.4.1  fumarate reductase (CoM/CoB)

Name of this ortholog: fumarate reductase (CoM/CoB) subunit A
KEGG ortholog K18209
Symbol: tfrA
EC: 1.3.4.1

Cross-references
* COG: COG1053

References
* Heim S et al. Thiol:fumarate reductase (Tfr) from Methanobacterium thermoautotrophicum--identification of the catalytic sites for fumarate reduction and thiol oxidation. Eur J Biochem 253:292-9 (1998) PMID:9578488
